ALG6, dolichyl-P-Glc:Man(9)GlcNAc(2)-PP-dolichol alpha-1,3-glucosyltransferase (Saccharomyces cerevisiae S288c)

Lipid-related gene in the LIPID MAPS Proteome Database (LMP007123). Gene ID 854163. UniProt Q12001.

Synonyms: -
EC Number: 2.4.1.267
Catalytic Activity: Dolichyl beta-D-glucosyl phosphate + D-Man- alpha-(1->2)-D-Man-alpha-(1->2)-D-Man-alpha-(1->3)-[D-Man-alpha- (1->2)-D-Man-alpha-(1->3)-(D-Man-alpha-(1->2)-D-Man-alpha-(1->6))- D-Man-alpha-(1->6)]-D-Man-beta-(1->4)-D-GlcNAc-beta-(1->4)-D- GlcNAc-diphosphodolichol = D-Glc-alpha-(1->3)-D-Man-alpha-(1->2)- D-Man-alpha-(1->2)-D-Man-alpha-(1->3)-[D-Man-alpha-(1->2)-D-Man- alpha-(1->3)-(D-Man-alpha-(1->2)-D-Man-alpha-(1->6))-D-Man-alpha- (1->6)]-D-Man-beta-(1->4)-D-GlcNAc-beta-(1->4)-D-GlcNAc- diphosphodolichol + dolichyl phosphate
Catalytic Activity: Dolichyl beta-D-glucosyl phosphate + D-Man- alpha-(1->2)-D-Man-alpha-(1->2)-D-Man-alpha-(1->3)-[D-Man-alpha- (1->2)-D-Man-alpha-(1->3)-(D-Man-alpha-(1->2)-D-Man-alpha-(1->6))- D-Man-alpha-(1->6)]-D-Man-beta-(1->4)-D-GlcNAc-beta-(1->4)-D- GlcNAc-diphosphodolichol = D-Glc-alpha-(1->3)-D-Man-alpha-(1->2)- D-Man-alpha-(1->2)-D-Man-alpha-(1->3)-[D-Man-alpha-(1->2)-D-Man- alpha-(1->3)-(D-Man-alpha-(1->2)-D-Man-alpha-(1->6))-D-Man-alpha- (1->6)]-D-Man-beta-(1->4)-D-GlcNAc-beta-(1->4)-D-GlcNAc- diphosphodolichol + dolichyl phosphate. {ECO:0000269 PubMed:8877369}.
Function: Adds the first glucose residue to the lipid-linked oligosaccharide precursor for N-linked glycosylation. Transfers glucose from dolichyl phosphate glucose (Dol-P-Glc) onto the lipid-linked oligosaccharide Man(9)GlcNAc(2)-PP-Dol
Function: Adds the first glucose residue to the lipid-linked oligosaccharide precursor for N-linked glycosylation. Transfers glucose from dolichyl phosphate glucose (Dol-P-Glc) onto the lipid-linked oligosaccharide Man(9)GlcNAc(2)-PP-Dol. {ECO:0000269 PubMed:8877369}.
Pathway: Protein modification; protein glycosylation.
Similarity: Belongs to the ALG6/ALG8 glucosyltransferase family
Similarity: Belongs to the ALG6/ALG8 glucosyltransferase family. {ECO:0000305}.
Subcellular Location: Endoplasmic reticulum membrane; Multi-pass membrane protein.
KEGG pathways: Metabolic pathways; N-Glycan biosynthesis; N-glycan precursor biosynthesis
Reactome pathways: Asparagine N-linked glycosylation; Biosynthesis of the N-glycan precursor (dolichol lipid-linked oligosaccharide, LLO) and transfer to a nascent protein; Metabolism of proteins; Post-translational protein modification
GO function: dolichyl pyrophosphate Man9GlcNAc2 alpha-1,3-glucosyltransferase activity (IMP); transferase activity, transferring hexosyl groups (IMP)
GO process: aerobic respiration (IMP); oligosaccharide-lipid intermediate biosynthetic process (IMP); protein glycosylation (IMP)
GO component: endoplasmic reticulum (IMP); endoplasmic reticulum membrane (IEA); integral component of membrane (IEA)
Domains: Glycosyl transferase, ALG6/ALG8